GSK2837808A
Gallus gallus, Comparative Toxicogenomics Database, MeSH C000612070

GSK2837808A binds to protein:
- LDHB (PMID 27238019)
